# Protein AMBP (gene AMBP, UniProt P00978, BMDBP01430)

Organism: Bos taurus
Type: enzyme
EC: 1.6.2.-
General function: Involved in heme binding
Specific function: Inter-alpha-trypsin inhibitor inhibits trypsin, plasmin, and lysosomal granulocytic elastase. Inhibits calcium oxalate crystallization.; FUNCTION: Trypstatin is a trypsin inhibitor.; FUNCTION: May diffuse into follicular fluid after an ovulatory stimulus to act as a structural linker that ensures normal cumulus expansion, through stabilization of the cumulus extracellular matrix, thus supporting the process of ovulation.

## Associated metabolites
Calcium; Oxalic acid; Heme